BTBD1 (BTB (POZ) domain containing 1)
Signalling relations curated in SPIKE. Organism: Homo sapiens.

- Interacts with: BTBD2 (Y2H) [PMID 17145710]